Curated chemical-gene interactions, Comparative Toxicogenomics Database (part 56 of 72)
Organism: Homo sapiens

- [Air Pollutants results in increased abundance of the compound] which results in decreased expression of STEAP4 mRNA (PMID 38156290)
- [Air Pollutants results in increased abundance of the compound] which results in decreased expression of STIL mRNA (PMID 37586242)
- [Air Pollutants results in increased abundance of the compound] which results in increased expression of STIP1 mRNA (PMID 37586242)
- [Air Pollutants results in increased abundance of the compound] which results in decreased expression of STK17A mRNA (PMID 37586242)
- [Air Pollutants results in increased abundance of the compound analog] which results in decreased expression of STK17B mRNA (PMID 38156290)
- [Air Pollutants results in increased abundance of the compound] which results in decreased expression of STK17B mRNA (PMID 38156290)
- [Vehicle Emissions results in increased abundance of the compound] which results in increased expression of STK25 mRNA (PMID 36877189)
- [[Gasoline co-treated with isobutyl alcohol] results in increased abundance of [the compound co-treated with Polycyclic Aromatic Hydrocarbons]] which results in increased expression of STK26 mRNA (PMID 29432896)
- [Air Pollutants results in increased abundance of the compound analog] which results in increased expression of STK33 mRNA (PMID 38156290)
- [Air Pollutants results in increased abundance of the compound] which results in increased expression of STK33 mRNA (PMID 38156290)
- [Air Pollutants results in increased abundance of the compound] which results in decreased expression of STK38L mRNA (PMID 37586242)
- [Air Pollutants results in increased abundance of the compound] which results in decreased expression of STK39 mRNA (PMID 37586242)
- [Air Pollutants results in increased abundance of the compound] which results in decreased expression of STMN1 mRNA (PMID 38156290)
- [[Gasoline co-treated with isobutyl alcohol] results in increased abundance of [the compound co-treated with Polycyclic Aromatic Hydrocarbons]] which results in decreased expression of STMN1 mRNA (PMID 29432896)
- [Air Pollutants results in increased abundance of the compound] which results in decreased expression of STMN3 mRNA (PMID 38156290)
- [Gasoline results in increased abundance of [the compound co-treated with Polycyclic Aromatic Hydrocarbons]] which results in decreased expression of STMN3 mRNA (PMID 29432896)
- [Air Pollutants results in increased abundance of the compound] which results in decreased expression of STMP1 mRNA (PMID 37586242)
- [Air Pollutants results in increased abundance of the compound analog] which results in decreased expression of STOM mRNA (PMID 38156290)
- [Air Pollutants results in increased abundance of the compound] which results in decreased expression of STOM mRNA (PMID 38156290)
- [Air Pollutants results in increased abundance of the compound] which results in increased expression of STON2 mRNA (PMID 37586242)
- [Vehicle Emissions results in increased abundance of the compound] which results in decreased expression of STRA6 mRNA (PMID 36877189)
- [Air Pollutants results in increased abundance of the compound] which results in decreased expression of STRADB mRNA (PMID 37586242)
- [Air Pollutants results in increased abundance of the compound] which results in increased expression of STRADB mRNA (PMID 38200189)
- [Air Pollutants results in increased abundance of the compound] which results in decreased expression of STRIP1 mRNA (PMID 37586242)
- [Air Pollutants results in increased abundance of the compound] which results in decreased expression of STRIP2 mRNA (PMID 37586242)
- [Vehicle Emissions results in increased abundance of the compound] which results in increased expression of STRIP2 mRNA (PMID 36877189)
- [[Vehicle Emissions results in increased abundance of Air Pollutants] which results in increased abundance of the compound] which results in increased expression of STRN mRNA (PMID 29980036)
- [Air Pollutants results in increased abundance of the compound] which results in decreased expression of STRN3 mRNA (PMID 37586242)
- [Air Pollutants results in increased abundance of the compound] which results in increased expression of STRN4 mRNA (PMID 37586242)
- [Air Pollutants results in increased abundance of the compound] which results in decreased expression of STT3A mRNA (PMID 37586242)
- [Vehicle Emissions results in increased abundance of the compound] which results in increased expression of STT3A mRNA (PMID 36877189)
- [Air Pollutants results in increased abundance of the compound] which results in decreased expression of STT3B mRNA (PMID 37586242)
- [Air Pollutants results in increased abundance of the compound] which results in decreased expression of STX10 mRNA (PMID 38156290)
- [Air Pollutants results in increased abundance of the compound] which results in decreased expression of STX12 mRNA (PMID 37586242)
- [Air Pollutants results in increased abundance of the compound] which results in increased expression of STX16 mRNA (PMID 35653832)
- [Gasoline results in increased abundance of [the compound co-treated with Polycyclic Aromatic Hydrocarbons]] which results in decreased expression of STX2 mRNA (PMID 29432896)
- [[Gasoline co-treated with isobutyl alcohol] results in increased abundance of [the compound co-treated with Polycyclic Aromatic Hydrocarbons]] which results in decreased expression of STX8 mRNA (PMID 29432896)
- [Air Pollutants results in increased abundance of the compound] which results in decreased expression of STXBP1 mRNA (PMID 37586242)
- [[Gasoline co-treated with 1-Butanol] results in increased abundance of [the compound co-treated with Polycyclic Aromatic Hydrocarbons]] which results in increased expression of STXBP2 mRNA (PMID 29432896)
- [Air Pollutants results in increased abundance of the compound] which results in decreased expression of STXBP3 mRNA (PMID 37586242)
- [Air Pollutants results in increased abundance of the compound] which results in decreased expression of STXBP5 mRNA (PMID 37586242)
- [Air Pollutants results in increased abundance of the compound] which results in increased expression of STXBP5-AS1 mRNA (PMID 38156290)
- [Air Pollutants results in increased abundance of the compound] which results in increased expression of STYXL1 mRNA (PMID 38156290)
- [Air Pollutants results in increased abundance of the compound] which results in decreased expression of SUB1 mRNA (PMID 37586242)
- [Air Pollutants results in increased abundance of the compound] which results in decreased expression of SUCLA2 mRNA (PMID 37586242)
- [Air Pollutants results in increased abundance of the compound] which results in decreased expression of SUCLG2 mRNA (PMID 37586242)
- [Vehicle Emissions results in increased abundance of the compound] which results in increased expression of SUCLG2 mRNA (PMID 36877189)
- [Vehicle Emissions results in increased abundance of the compound] which results in increased expression of SUCO mRNA (PMID 36877189)
- [Air Pollutants results in increased abundance of the compound] which results in increased expression of SUFU mRNA (PMID 37586242)
- [Air Pollutants results in increased abundance of the compound] which results in decreased expression of SUGT1 mRNA (PMID 37586242)
- [Vehicle Emissions results in increased abundance of the compound] which results in increased expression of SULF1 mRNA (PMID 36877189)
- [Vehicle Emissions results in increased abundance of the compound] which results in decreased expression of SULT1A3 mRNA (PMID 36877189)
- [Air Pollutants results in increased abundance of the compound analog] which results in decreased expression of SULT1E1 mRNA (PMID 38156290)
- [Air Pollutants results in increased abundance of the compound] which results in decreased expression of SULT1E1 mRNA (PMID 38156290)
- [Air Pollutants results in increased abundance of the compound] which results in decreased expression of SULT2B1 mRNA (PMID 38156290)
- [Air Pollutants results in increased abundance of the compound] which results in decreased expression of SUMF1 mRNA (PMID 37586242)
- [Air Pollutants results in increased abundance of the compound] which results in decreased expression of SUMO1 mRNA (PMID 37586242)
- [Air Pollutants results in increased abundance of the compound] which results in decreased expression of SUMO4 mRNA (PMID 37586242, 38200189)
- [Air Pollutants results in increased abundance of the compound] which results in decreased expression of SUN2 mRNA (PMID 38156290)
- [Gasoline results in increased abundance of [the compound co-treated with Polycyclic Aromatic Hydrocarbons]] which results in decreased expression of SUN2 mRNA (PMID 29432896)
- [Vehicle Emissions results in increased abundance of the compound] which results in decreased expression of SUN2 mRNA (PMID 36877189)
- [Air Pollutants results in increased abundance of the compound] which results in decreased expression of SUOX mRNA (PMID 38156290)
- [Air Pollutants results in increased abundance of the compound] which results in increased expression of SUPT6H mRNA (PMID 37586242)
- 2-methyl-2H-pyrazole-3-carboxylic acid (2-methyl-4-o-tolylazophenyl)amide inhibits the reaction [the compound results in decreased expression of SURF2 mRNA] (PMID 28655636)
- [Air Pollutants results in increased abundance of the compound] which results in decreased expression of SUSD1 mRNA (PMID 37586242)
- [Air Pollutants results in increased abundance of the compound analog] which results in decreased expression of SUSD2 mRNA (PMID 38156290)
- [Air Pollutants results in increased abundance of the compound] which results in decreased expression of SUSD2 mRNA (PMID 38156290)
- [Air Pollutants results in increased abundance of the compound] which results in increased expression of SUSD2 mRNA (PMID 37586242)
- [Vehicle Emissions results in increased abundance of the compound] which results in decreased expression of SUSD2 mRNA (PMID 38156290)
- [Air Pollutants results in increased abundance of the compound] which results in decreased expression of SUSD5 mRNA (PMID 37586242)
- [Air Pollutants results in increased abundance of the compound] which results in decreased expression of SUV39H2 mRNA (PMID 37586242)
- [Air Pollutants results in increased abundance of the compound analog] which results in decreased expression of SVEP1 mRNA (PMID 38156290)
- [Air Pollutants results in increased abundance of the compound] which results in decreased expression of SVEP1 mRNA (PMID 38156290)
- [[Gasoline co-treated with 1-Butanol] results in increased abundance of [the compound co-treated with Polycyclic Aromatic Hydrocarbons]] which results in decreased expression of SVEP1 mRNA (PMID 29432896)
- [Air Pollutants results in increased abundance of the compound] which results in decreased expression of SWAP70 mRNA (PMID 37586242)
- [Air Pollutants results in increased abundance of the compound] which results in increased expression of SYAP1 mRNA (PMID 34015297)
- [Air Pollutants results in increased abundance of the compound] which results in decreased expression of SYBU mRNA (PMID 37586242)
- [Air Pollutants results in increased abundance of the compound] which results in decreased expression of SYCE1L mRNA (PMID 38156290)
- [Air Pollutants results in increased abundance of the compound] which results in increased expression of SYDE2 mRNA (PMID 38156290)
- Acetylcysteine inhibits the reaction [the compound results in decreased expression of SYN1 mRNA] (PMID 28153600)
- Acetylcysteine inhibits the reaction [the compound results in decreased expression of SYN1 protein] (PMID 27624276)
- Decitabine inhibits the reaction [the compound results in decreased expression of SYN1 protein] (PMID 27624276)
- Glutathione inhibits the reaction [the compound results in decreased expression of SYN1 mRNA] (PMID 28153600)
- Glutathione inhibits the reaction [the compound results in decreased expression of SYN1 protein] (PMID 27624276)
- S-Adenosylmethionine inhibits the reaction [the compound results in decreased expression of SYN1 protein] (PMID 27624276)
- [Air Pollutants results in increased abundance of the compound analog] which results in decreased expression of SYNC mRNA (PMID 38156290)
- [Air Pollutants results in increased abundance of the compound] which results in decreased expression of SYNC mRNA (PMID 37586242, 38156290)
- [[Vehicle Emissions results in increased abundance of Air Pollutants] which results in increased abundance of the compound] which affects the expression of SYNCRIP mRNA (PMID 29980036)
- [Air Pollutants results in increased abundance of the compound] which affects the methylation of SYNE1 gene (PMID 38723642)
- [Air Pollutants results in increased abundance of the compound] which results in increased expression of SYNE1 mRNA (PMID 38156290)
- [Air Pollutants results in increased abundance of the compound] which results in increased expression of SYNE2 mRNA (PMID 37586242)
- [Vehicle Emissions results in increased abundance of the compound] which results in increased expression of SYNE2 mRNA (PMID 36877189)
- [Air Pollutants results in increased abundance of the compound] which results in decreased expression of SYNGR3 mRNA (PMID 38156290)
- [Air Pollutants results in increased abundance of the compound] which results in increased expression of SYNJ2BP-COX16 mRNA (PMID 38156290)
- [Air Pollutants results in increased abundance of the compound] which results in decreased expression of SYNM mRNA (PMID 37586242)
- [Air Pollutants results in increased abundance of the compound analog] which results in decreased expression of SYNPO mRNA (PMID 38156290)
- [Air Pollutants results in increased abundance of the compound] which results in decreased expression of SYNPO mRNA (PMID 38156290)
- [Air Pollutants results in increased abundance of the compound] which results in decreased expression of SYNPO2L mRNA (PMID 37586242)
- [Air Pollutants results in increased abundance of the compound] which results in decreased expression of SYPL1 mRNA (PMID 37586242)
- [Air Pollutants results in increased abundance of the compound] which results in decreased expression of SYPL2 mRNA (PMID 37586242)
- [Air Pollutants results in increased abundance of the compound analog] which results in decreased expression of SYT11 mRNA (PMID 38156290)
- [Air Pollutants results in increased abundance of the compound] which results in decreased expression of SYT11 mRNA (PMID 38156290)
- [Air Pollutants results in increased abundance of the compound analog] which results in decreased expression of SYT12 mRNA (PMID 38156290)
- [Air Pollutants results in increased abundance of the compound] which results in decreased expression of SYT12 mRNA (PMID 38156290)
- [Air Pollutants results in increased abundance of the compound] which results in increased expression of SYT14 mRNA (PMID 38156290)
- [Air Pollutants results in increased abundance of the compound] which results in decreased expression of SYT17 mRNA (PMID 38156290)
- [Air Pollutants results in increased abundance of the compound] which results in increased expression of SYT5 mRNA (PMID 37586242)
- [Air Pollutants results in increased abundance of the compound] which results in increased expression of SYT7 mRNA (PMID 37586242, 38156290)
- [Air Pollutants results in increased abundance of the compound analog] which results in decreased expression of SYT8 mRNA (PMID 38156290)
- [Air Pollutants results in increased abundance of the compound] which results in decreased expression of SYT8 mRNA (PMID 38156290)
- [[Gasoline co-treated with Ethanol] results in increased abundance of [the compound co-treated with Polycyclic Aromatic Hydrocarbons]] which results in increased expression of SYT8 mRNA (PMID 29432896)
- [[Gasoline co-treated with 1-Butanol] results in increased abundance of [the compound co-treated with Polycyclic Aromatic Hydrocarbons]] which results in increased expression of SYVN1 mRNA (PMID 29432896)
- [Vehicle Emissions results in increased abundance of the compound] which results in increased expression of SZT2 mRNA (PMID 36877189)
- [TAB2 mRNA affects the susceptibility to [Air Pollutants results in increased abundance of the compound]] which results in increased expression of TAB2 protein (PMID 34331613, 34331613)
- [TAB2 mRNA affects the susceptibility to [Air Pollutants results in increased abundance of the compound]] which results in increased expression of TNF mRNA (PMID 34331613)
- [TAB2 mRNA affects the susceptibility to [Air Pollutants results in increased abundance of the compound]] which results in increased expression of TNF protein (PMID 34331613)
- [Air Pollutants results in increased abundance of the compound] which results in increased expression of TAC4 mRNA (PMID 37586242)
- [[Gasoline co-treated with 1-Butanol] results in increased abundance of [the compound co-treated with Polycyclic Aromatic Hydrocarbons]] which results in increased expression of TACC2 mRNA (PMID 29432896)
- [Gasoline results in increased abundance of [the compound co-treated with Polycyclic Aromatic Hydrocarbons]] which results in increased expression of TACC2 mRNA (PMID 29432896)
- [Vehicle Emissions results in increased abundance of the compound] which results in increased expression of TACC2 mRNA (PMID 36877189)
- [Air Pollutants results in increased abundance of the compound] which results in decreased expression of TACC3 mRNA (PMID 38156290)
- [Air Pollutants results in increased abundance of the compound] which results in decreased expression of TACSTD2 mRNA (PMID 38156290)
- [[Gasoline co-treated with 1-Butanol] results in increased abundance of [the compound co-treated with Polycyclic Aromatic Hydrocarbons]] which results in increased expression of TACSTD2 mRNA (PMID 29432896)
- [[Gasoline co-treated with Ethanol] results in increased abundance of [the compound co-treated with Polycyclic Aromatic Hydrocarbons]] which results in increased expression of TACSTD2 mRNA (PMID 29432896)
- [[Gasoline co-treated with isobutyl alcohol] results in increased abundance of [the compound co-treated with Polycyclic Aromatic Hydrocarbons]] which results in increased expression of TACSTD2 mRNA (PMID 29432896)
- [Gasoline results in increased abundance of [the compound co-treated with Polycyclic Aromatic Hydrocarbons]] which results in increased expression of TACSTD2 mRNA (PMID 29432896)
- [Air Pollutants results in increased abundance of the compound] which results in decreased expression of TAF13 mRNA (PMID 37586242)
- [Gasoline results in increased abundance of [the compound co-treated with Polycyclic Aromatic Hydrocarbons]] which results in decreased expression of TAF15 mRNA (PMID 29432896)
- [Air Pollutants results in increased abundance of the compound] which results in decreased expression of TAF1A mRNA (PMID 37586242)
- [Air Pollutants results in increased abundance of the compound] which results in increased expression of TAF1A mRNA (PMID 38156290)
- [Air Pollutants results in increased abundance of the compound] which results in decreased expression of TAF1B mRNA (PMID 37586242)
- [Air Pollutants results in increased abundance of the compound] which affects the methylation of and affects the expression of TAF5 mRNA (PMID 33212358)
- [Vehicle Emissions results in increased abundance of the compound] which results in increased expression of TAF6 mRNA (PMID 36877189)
- [Air Pollutants results in increased abundance of the compound] which results in decreased expression of TAF6L mRNA (PMID 38156290)
- [Air Pollutants results in increased abundance of the compound] which results in decreased expression of TAF7 mRNA (PMID 37586242)
- [Air Pollutants results in increased abundance of the compound] which affects the methylation of and affects the expression of TAF8 mRNA (PMID 33212358)
- [Air Pollutants results in increased abundance of the compound] which results in increased expression of TAF8 mRNA (PMID 37586242)
- [[Gasoline co-treated with 1-Butanol] results in increased abundance of [the compound co-treated with Polycyclic Aromatic Hydrocarbons]] which results in increased expression of TAGLN mRNA (PMID 29432896)
- [[Gasoline co-treated with Ethanol] results in increased abundance of [the compound co-treated with Polycyclic Aromatic Hydrocarbons]] which results in increased expression of TAGLN mRNA (PMID 29432896)
- [[Gasoline co-treated with isobutyl alcohol] results in increased abundance of [the compound co-treated with Polycyclic Aromatic Hydrocarbons]] which results in increased expression of TAGLN mRNA (PMID 29432896)
- [Gasoline results in increased abundance of [the compound co-treated with Polycyclic Aromatic Hydrocarbons]] which results in increased expression of TAGLN mRNA (PMID 29432896)
- [Air Pollutants results in increased abundance of the compound] which results in decreased expression of TAGLN2 mRNA (PMID 38156290, 38200189)
- [[Gasoline co-treated with 1-Butanol] results in increased abundance of [the compound co-treated with Polycyclic Aromatic Hydrocarbons]] which results in increased expression of TAGLN2 mRNA (PMID 29432896)
- [Air Pollutants results in increased abundance of the compound] which results in decreased expression of TALDO1 mRNA (PMID 37586242)
- [Air Pollutants results in increased abundance of the compound] which results in increased expression of TAMM41 mRNA (PMID 38156290)
- [[Gasoline co-treated with isobutyl alcohol] results in increased abundance of [the compound co-treated with Polycyclic Aromatic Hydrocarbons]] which results in decreased expression of TAMM41 mRNA (PMID 29432896)
- [Gasoline results in increased abundance of [the compound co-treated with Polycyclic Aromatic Hydrocarbons]] which results in increased expression of TANC2 mRNA (PMID 29432896)
- [Air Pollutants results in increased abundance of the compound] which results in increased expression of TAOK2 mRNA (PMID 37586242)
- [Air Pollutants results in increased abundance of the compound] which results in increased expression of TAPBP mRNA (PMID 37586242)
- [[Gasoline co-treated with 1-Butanol] results in increased abundance of [the compound co-treated with Polycyclic Aromatic Hydrocarbons]] which results in increased expression of TAPBP mRNA (PMID 29432896)
- [Gasoline results in increased abundance of [the compound co-treated with Polycyclic Aromatic Hydrocarbons]] which results in increased expression of TAPBP mRNA (PMID 29432896)
- [Air Pollutants results in increased abundance of the compound] which results in decreased expression of TAPBPL mRNA (PMID 38156290)
- [Air Pollutants results in increased abundance of the compound analog] which results in increased expression of TAPT1 mRNA (PMID 38156290)
- [Air Pollutants results in increased abundance of the compound] which results in increased expression of TAPT1 mRNA (PMID 38156290)
- [Air Pollutants results in increased abundance of the compound] which results in decreased expression of TARBP2 mRNA (PMID 37586242)
- [Vehicle Emissions results in increased abundance of the compound] which affects the expression of TARS1 mRNA (PMID 36877189)
- [Air Pollutants results in increased abundance of the compound] which results in increased expression of TAS2R13 mRNA (PMID 37586242)
- [Air Pollutants results in increased abundance of the compound] which results in increased expression of TAS2R3 mRNA (PMID 37586242)
- [Air Pollutants results in increased abundance of the compound] which results in increased expression of TAS2R50 mRNA (PMID 37586242)
- [Air Pollutants results in increased abundance of the compound] which results in increased expression of TATDN1 mRNA (PMID 38156290)
- [Air Pollutants results in increased abundance of the compound] which results in increased expression of TATDN3 mRNA (PMID 38156290)
- [Air Pollutants results in increased abundance of the compound] which results in decreased expression of TAX1BP1 mRNA (PMID 37586242)
- oxidized-L-alpha-1-palmitoyl-2-arachidonoyl-sn-glycero-3-phosphorylcholine promotes the reaction [the compound affects the expression of TAX1BP1 mRNA] (PMID 17655762)
- the compound promotes the reaction [oxidized-L-alpha-1-palmitoyl-2-arachidonoyl-sn-glycero-3-phosphorylcholine affects the expression of TAX1BP1 mRNA] (PMID 17655762)
- [Air Pollutants results in increased abundance of the compound] which results in decreased expression of TBATA mRNA (PMID 38200189)
- [Air Pollutants results in increased abundance of the compound] which results in decreased expression of TBC1D12 mRNA (PMID 37586242)
- [Air Pollutants results in increased abundance of the compound] which results in decreased expression of TBC1D15 mRNA (PMID 37586242)
- [Air Pollutants results in increased abundance of the compound] which results in decreased expression of TBC1D19 mRNA (PMID 37586242)
- [Air Pollutants results in increased abundance of the compound] which results in decreased expression of TBC1D2 mRNA (PMID 38156290)
- [Gasoline results in increased abundance of [the compound co-treated with Polycyclic Aromatic Hydrocarbons]] which results in increased expression of TBC1D2 mRNA (PMID 29432896)
- [Air Pollutants results in increased abundance of the compound] which results in decreased expression of TBC1D23 mRNA (PMID 37586242)
- [Air Pollutants results in increased abundance of the compound] which results in decreased expression of TBC1D27P mRNA (PMID 38200189)
- [[Gasoline co-treated with 1-Butanol] results in increased abundance of [the compound co-treated with Polycyclic Aromatic Hydrocarbons]] which results in decreased expression of TBC1D31 mRNA (PMID 29432896)
- [[Gasoline co-treated with Ethanol] results in increased abundance of [the compound co-treated with Polycyclic Aromatic Hydrocarbons]] which results in decreased expression of TBC1D31 mRNA (PMID 29432896)
- [[Gasoline co-treated with isobutyl alcohol] results in increased abundance of [the compound co-treated with Polycyclic Aromatic Hydrocarbons]] which results in decreased expression of TBC1D31 mRNA (PMID 29432896)
- [Gasoline results in increased abundance of [the compound co-treated with Polycyclic Aromatic Hydrocarbons]] which results in decreased expression of TBC1D31 mRNA (PMID 29432896)
- [[Gasoline co-treated with 1-Butanol] results in increased abundance of [the compound co-treated with Polycyclic Aromatic Hydrocarbons]] which results in decreased expression of TBC1D32 mRNA (PMID 29432896)
- [[Gasoline co-treated with isobutyl alcohol] results in increased abundance of [the compound co-treated with Polycyclic Aromatic Hydrocarbons]] which results in decreased expression of TBC1D32 mRNA (PMID 29432896)
- [Gasoline results in increased abundance of [the compound co-treated with Polycyclic Aromatic Hydrocarbons]] which results in decreased expression of TBC1D32 mRNA (PMID 29432896)
- [Vehicle Emissions results in increased abundance of the compound] which results in increased expression of TBC1D3L mRNA (PMID 36877189)
- [Air Pollutants results in increased abundance of the compound] which results in decreased expression of TBC1D4 mRNA (PMID 37586242)
- [Air Pollutants results in increased abundance of the compound] which results in decreased expression of TBC1D8-AS1 mRNA (PMID 38156290)
- [Air Pollutants results in increased abundance of the compound] which results in decreased expression of TBC1D8B mRNA (PMID 37586242)
- [Air Pollutants results in increased abundance of the compound] which results in decreased expression of TBC1D9 mRNA (PMID 37586242)
- [Air Pollutants results in increased abundance of the compound] which results in decreased expression of TBCA mRNA (PMID 37586242)
- [Air Pollutants results in increased abundance of the compound] which results in decreased expression of TBCC mRNA (PMID 37586242)
- [Air Pollutants results in increased abundance of the compound] which results in decreased expression of TBCCD1 mRNA (PMID 37586242)
- [Air Pollutants results in increased abundance of the compound] which results in decreased expression of TBCEL mRNA (PMID 37586242)
- [Air Pollutants results in increased abundance of the compound] which results in decreased expression of TBCK mRNA (PMID 37586242)
- [Air Pollutants results in increased abundance of the compound] which results in decreased expression of TBK1 protein (PMID 31669364)
- [Air Pollutants results in increased abundance of the compound] which results in increased expression of TBKBP1 mRNA (PMID 37586242)
- [Air Pollutants results in increased abundance of the compound] which results in decreased expression of TBL1XR1 mRNA (PMID 38156290)
- [Air Pollutants results in increased abundance of the compound] which results in decreased expression of TBPL1 mRNA (PMID 37586242)
- [Air Pollutants results in increased abundance of the compound] which results in increased expression of TBX1 mRNA (PMID 37586242)
- [Vehicle Emissions results in increased abundance of the compound] which results in decreased expression of TBX1 mRNA (PMID 36877189)
- [Air Pollutants results in increased abundance of the compound] which results in increased expression of TBX2 mRNA (PMID 38156290)
- [Air Pollutants results in increased abundance of the compound] which results in increased expression of TBX6 mRNA (PMID 37586242)
- [Air Pollutants results in increased abundance of the compound] which results in decreased expression of TCAF1 mRNA (PMID 37586242)
- [Gasoline results in increased abundance of [the compound co-treated with Polycyclic Aromatic Hydrocarbons]] which results in increased expression of TCAF1 mRNA (PMID 29432896)
- [Gasoline results in increased abundance of [the compound co-treated with Polycyclic Aromatic Hydrocarbons]] which results in decreased expression of TCAF2 mRNA (PMID 29432896)
- [Air Pollutants results in increased abundance of the compound analog] which results in increased expression of TCEA1 mRNA (PMID 38156290)
- [Air Pollutants results in increased abundance of the compound] which results in increased expression of TCEA1 mRNA (PMID 38156290)

Compound: Particulate Matter (MeSH D052638)
